MNXR146551: reaction in the MetaNetX namespace

Reaction: 4-hydroxybenzyl alcohol + CO2 + pyruvate + NH4(+) + 5-(2-hydroxyethyl)-4-methylthiazole + H2O = 1-deoxy-D-xylulose + L-cysteine + L-tyrosine
Not balanced or not checked.
Compounds:
- 4-hydroxybenzyl alcohol (MNXM107505; chebi:67410), C7H8O2, charge 0, SMILES OCC1=CC=C(O)C=C1
- CO2 (MNXM13; chebi:16526), CO2, charge 0, SMILES O=C=O
- pyruvate (MNXM23; chebi:15361), C3H3O3, charge -1, SMILES CC(=O)C(=O)[O-]
- NH4(+) (MNXM729302; chebi:28938), H4N, charge 1, SMILES [H][N+]([H])([H])[H]
- 5-(2-hydroxyethyl)-4-methylthiazole (MNXM962; chebi:17957), C6H9NOS, charge 0, SMILES CC1=C(CCO)SC=N1
- H2O (WATER; mnx:WATER), H2O, charge 0, SMILES [H]O[H]
- 1-deoxy-D-xylulose (MNXM732961; biggM:dxyl), C5H10O4, charge 0, SMILES CC1(O)OCC(O)C1O
- L-cysteine (MNXM738068; chebi:35235), C3H7NO2S, charge 0, SMILES [NH3+][C@@H](CS)C(=O)[O-]
- L-tyrosine (MNXM76; chebi:58315), C9H11NO3, charge 0, SMILES [NH3+][C@@H](CC1=CC=C(O)C=C1)C(=O)[O-]

The same reaction in each source database:
- BiGG THZSN: 4-Methyl-5-(2-hydroxyethyl)-thiazole + CO2 CO2 + H+ + H2O H2O + Ammonium + Pyruvate + 4-Hydroxy-benzyl alcohol = L-Cysteine + 1-deoxy-D-xylulose + L-Tyrosine
